Intestiviridae DNA polymerase
KEGG ortholog K26650
Symbol: pol

## Functional classification
KEGG Orthology (KO) > Not Included in Pathway or Brite > Unclassified: genetic information processing > Viral proteins
